pathway: Xylene degradation

ModelSEED model template for archaea, version 6. Each reaction is followed by the functional roles that bring it into a model.

NADH + O2 + H+ + p-Cymene => H2O + NAD + p-Cumic alcohol (rxn03578; conditional)
NAD + p-Cumic alcohol <=> NADH + H+ + Cuminaldehyde (rxn03547; gapfilling)
H2O + NAD + Cuminaldehyde <=> NADH + 2 H+ + p-Cumate (rxn03550; conditional)
NADH + O2 + H+ + p-Cumate => NAD + cis-2,3-Dihydroxy-2,3-dihydro-p-cumate (rxn03561; conditional)
NAD + cis-2,3-Dihydroxy-2,3-dihydro-p-cumate <=> NADH + H+ + 2,3-Dihydroxy-p-cumate (rxn03555; conditional)
O2 + 2,3-Dihydroxy-p-cumate => H+ + 2-Hydroxy-3-carboxy-6-oxo-7-methylocta-2,4-dienoate (rxn03562; gapfilling)
H+ + 2-Hydroxy-3-carboxy-6-oxo-7-methylocta-2,4-dienoate => CO2 + 2-Hydroxy-6-oxo-7-methylocta-2,4-dienoate (rxn03678; conditional)
H2O + 2-Hydroxy-6-oxo-7-methylocta-2,4-dienoate <=> H+ + Oxopent-4-enoate + Isobutyrate (rxn03665; conditional)
NADH + O2 + H+ + p-Xylene => H2O + NAD + 4-Tolylcarbinol (rxn03600; conditional)
NAD + 4-Tolylcarbinol <=> NADH + H+ + p-Tolualdehyde (rxn03594; conditional)
H2O + NADP + p-Tolualdehyde <=> NADPH + 2 H+ + Toluate (rxn03601; conditional)
NADH + O2 + H+ + Toluate => NAD + 4-Methylcyclohexa-3,5-diene-1,2-cis-diol-1-carboxylic acid (rxn03602; conditional)
NAD + 4-Methylcyclohexa-3,5-diene-1,2-cis-diol-1-carboxylic acid => NADH + CO2 + 4-Methylcatechol (rxn03604; conditional)
O2 + 4-Methylcatechol => H+ + 2-Hydroxy-5-methyl-cis,cis-muconic semialdehyde (rxn03607; conditional)
H2O + NAD + 2-Hydroxy-5-methyl-cis,cis-muconic semialdehyde <=> NADH + 2 H+ + 2-Hydroxy-5-methyl-cis,cis-muconate (rxn03654; conditional)
2-Hydroxy-5-methyl-cis,cis-muconate <=> 2-Oxo-5-methyl-cis-muconate (rxn03690; conditional)
H+ + 2-Oxo-5-methyl-cis-muconate => CO2 + 2-Hydroxy-cis-hex-2,4-dienoate (rxn03675; conditional)
H2O + 2-Hydroxy-cis-hex-2,4-dienoate <=> 4-Hydroxy-2-oxohexanoate (rxn04095; conditional)
Pyruvate + Propanal <=> 4-Hydroxy-2-oxohexanoate (rxn03610; conditional)
NADH + O2 + H+ + o-Xylene => H2O + NAD + 2-Methylbenzyl alcohol (rxn03742; conditional)
NAD + 2-Methylbenzyl alcohol <=> NADH + H+ + o-Tolualdehyde (rxn03650; conditional)
H2O + NADP + o-Tolualdehyde <=> NADPH + 2 H+ + o-Toluate (rxn03934; conditional)
NADH + O2 + H+ + o-Toluate => NAD + 1,2-Dihydroxy-6-methylcyclohexa-3,5-dienecarboxylate (rxn03728; conditional)
NAD + 1,2-Dihydroxy-6-methylcyclohexa-3,5-dienecarboxylate => NADH + CO2 + 3-Methylcatechol (rxn03625; conditional)
O2 + 3-Methylcatechol => H+ + 2-Hydroxy-6-oxo-hept-2,4-dienoate (rxn02861; conditional)
Acetate + H+ + Oxopent-4-enoate <=> H2O + 2-Hydroxy-6-oxo-hept-2,4-dienoate (rxn03486; conditional)
NADH + O2 + H+ + m-Xylene => H2O + NAD + 3-methylbenzylalcohol (rxn03743; conditional)
NAD + 3-methylbenzylalcohol <=> NADH + H+ + m-Tolualdehyde (rxn03649; conditional)
H2O + NADP + m-Tolualdehyde <=> NADPH + 2 H+ + m-toluate (rxn03935; conditional)
NADH + O2 + H+ + m-toluate => NAD + 1,2-Dihydroxy-3-methylcyclohexa-3,5-dienecarboxylate (rxn03936; conditional)
NAD + 1,2-Dihydroxy-3-methylcyclohexa-3,5-dienecarboxylate => NADH + CO2 + 3-Methylcatechol (rxn03620; conditional)
NADPH + O2 + H+ + Toluate => NADP + 4-Methylcyclohexa-3,5-diene-1,2-cis-diol-1-carboxylic acid (rxn03603; conditional)
NADP + 4-Methylcyclohexa-3,5-diene-1,2-cis-diol-1-carboxylic acid => NADPH + CO2 + 4-Methylcatechol (rxn03605; conditional)
H2O + 2-Hydroxy-5-methyl-cis,cis-muconic semialdehyde <=> Formate + H+ + 2-Hydroxy-cis-hex-2,4-dienoate (rxn04096; conditional)